A KEGG ortholog group

Reactions catalysed:
  (S)-Allantoin + H2O <=> Allantoate (R02425)

Pathways:
  Purine metabolism (map00230)
  Metabolic pathways (map01100)
  Microbial metabolism in diverse environments (map01120)

Modules:
  Purine degradation, xanthine => urea (M00546)

Functional classification:
  Enzymes > 3. Hydrolases > 3.5  Acting on carbon-nitrogen bonds, other than peptide bonds > 3.5.2  In cyclic amides > 3.5.2.5  this ortholog

This ortholog is allantoinase.
KEGG ortholog K16842
Symbol: hpxB
EC: 3.5.2.5

Genes in model organisms:
  Pseudomonas aeruginosa PAO1: PA1517

Cross-references:
  GO: 0004038

References:
  Pope SD et al. Purine utilization by Klebsiella oxytoca M5al: genes for ring-oxidizing and -opening enzymes. J Bacteriol 191:1006-17 (2009) doi:10.1128/JB.01281-08
